Alginate biosynthesis in Pseudomonas aeruginosa (strain ATCC 15692 / DSM 22644 / CIP 104116 / JCM 14847 / LMG 12228 / 1C / PRS 101 / PAO1)

Class: Glycan biosynthesis

Member: Mannuronan synthase, gene alg44 (PA3542), UniProt Q9HY69, EC 2.4.1.33
  [(1->4)-beta-D-mannuronosyl](n) + GDP-alpha-D-mannuronate = [(1->4)-beta-D-mannuronosyl](n+1) + GDP + H(+) [RHEA:46876] PMID:18524915
  Location: Periplasm
  Function: Required for alginate biosynthesis.
Member: Mannuronan synthase, gene alg8 (PA3541), UniProt Q52463, EC 2.4.1.33
  [(1->4)-beta-D-mannuronosyl](n) + GDP-alpha-D-mannuronate = [(1->4)-beta-D-mannuronosyl](n+1) + GDP + H(+) [RHEA:46876] PMID:16391057, PMID:18524915
  Location: Cell membrane; Multi-pass membrane protein
Member: GDP-mannose 6-dehydrogenase, gene algD (PA3540), UniProt P11759, EC 1.1.1.132
  GDP-alpha-D-mannose + 2 NAD(+) + H2O => GDP-alpha-D-mannuronate + 2 NADH + 3 H(+) [RHEA:21728] PMID:12135385, PMID:1370473, PMID:2470755
  Regulation: Inhibited by GMP, ATP, GDP-D-glucose and maltose (PubMed:2470755). Inhibited by GMP and deamidoNAD (PubMed:12135385).
  Function: Catalyzes the oxidation of guanosine diphospho-D-mannose (GDP-D-mannose) to GDP-D-mannuronic acid, a precursor for alginate polymerization. The alginate layer causes a mucoid phenotype and provides a protective barrier against host immune defenses and antibiotics (Probable). Other sugars are not used as substrates (PubMed:2470755).
  Evidence for the pathway: curator inference (PMID:12705829, PMID:3108855)
Member: Alginate production protein AlgE, gene algE (PA3544), UniProt P18895
  Location: Cell outer membrane; Peripheral membrane protein
  Function: Has non-porin-like, channel-forming properties and probably functions as an alginate permeability pore.
Member: Alginate biosynthesis protein AlgF, gene algF (PA3550), UniProt Q06062
  Location: Periplasm
  Function: Together with AlgI and AlgJ, forms an inner membrane complex which probably interacts with the alginate polymerization-transport complex and adds acetyl groups at the O-2 and O-3 positions of mannuronate residues. Acetylation of alginate is important for the architecture of biofilms and increases resistance to opsonic killing in the host.
Member: Mannuronan C5-epimerase, gene algG (PA3545), UniProt Q51371, EC 5.1.3.37
  [(1->4)-beta-D-mannuronosyl](n) = [alginate](n) [RHEA:45572] PMID:15968068, PMID:16866359, PMID:8144447
  Regulation: Inhibited by the presence of acetyl groups on the substrate.
  Location: Periplasm
  Evidence for the pathway: experimental (PMID:12581364, PMID:8144447)
Member: Probable alginate O-acetylase AlgI, gene algI (PA3548), UniProt Q51392, EC 2.3.1.-
  Location: Cell inner membrane; Multi-pass membrane protein
  Function: Together with AlgJ and AlgF, forms an inner membrane complex which probably interacts with the alginate polymerization-transport complex and adds acetyl groups at the O-2 and O-3 positions of mannuronate residues. Acetylation of alginate is important for the architecture of biofilms and increases resistance to opsonic killing in the host.
Member: Probable alginate O-acetylase AlgJ, gene algJ (PA3549), UniProt Q51393, EC 2.3.1.-
  Location: Cell inner membrane; Peripheral membrane protein; Periplasmic side. Periplasm
  Function: Together with AlgI and AlgF, forms an inner membrane complex which probably interacts with the alginate polymerization-transport complex and adds acetyl groups at the O-2 and O-3 positions of mannuronate residues. Acetylation of alginate is important for the architecture of biofilms and increases resistance to opsonic killing in the host.
Member: Alginate biosynthesis protein AlgK, gene algK (PA3543), UniProt P96956
  Location: Cell outer membrane; Lipid-anchor; Periplasmic side
  Function: May be involved in the polymerization of mannuronate to alginate.
Member: Alginate biosynthesis protein AlgX, gene algX (PA3546), UniProt Q51372, EC 2.3.1.-
  Location: Periplasm
  Function: Plays two roles in the biosynthesis of the exopolysaccharide alginate: protects alginate from degradation as the polymer traverses the periplasm, and also plays a role in its O-acetylation. Acetylation of alginate causes the cells in the biofilm to adhere better to lung epithelium, form microcolonies, and resist the effects of the host immune system and/or antibiotics. Displays a low acetylesterase activity in vitro using a pseudosubstrate, 3-carboxyumbelliferyl acetate. Probably has acetyltransferase activity in vivo.
Regulator: Alginate biosynthesis transcriptional regulatory protein AlgB, gene algB (PA5483), UniProt P23747
  Function: Member of the two-component regulatory system AlgB/KinB involved in regulation of alginate biosynthesis genes. Positive regulator of the alginate biosynthetic gene AlgD.
Regulator: Positive alginate biosynthesis regulatory protein, gene algR (PA5261), UniProt P26275
  Function: Positive regulator of the algD gene, which codes for a GDP-mannose dehydrogenase, a key step enzyme in the alginate biosynthesis pathway.
